Pathway figure: Graphical abstract (Created withBioRender
Paper: Umbilical cord blood-derived exosomes deliver miR-182-5p to Therapeutically target the MYD88/NF-κB signaling pathway in rat peri-implantitis. Honghong Liu, et al. Mater Today Bio. 2025 Oct;34(NA). PMC12410187, F1
Possible Homo sapiens genes, matched automatically to the figure's text: MYD88, TLR4, TNF, RUNX2

Caption: Graphical abstract (Created withBioRender.com). UCB-Exos were isolated from human umbilical cord blood (UCB). nGA composite hydrogels was fabricated for sustained UCB-Exos release. The nGA-Exos effectively treated rat PI, by exerting anti-inflammatory and bone regeneration effects synergistically. Mechanistically, UCB-Exos delivered miR-182-5p to target and suppress the MYD88/NF-κB pathway, counteracting its negative regulation on bone regeneration
